Organism: Escherichia coli O157:H7 (strain EC4115 / EHEC)

Sub-pathway: chorismate from D-erythrose 4-phosphate and phosphoenolpyruvate
Step 2 of 7: 3-dehydroquinate synthase, gene aroB (ECH74115_4693), UniProt B5YTT8, EC 4.2.3.4
  7-phospho-2-dehydro-3-deoxy-D-arabino-heptonate = 3-dehydroquinate + phosphate [RHEA:21968]
  Cofactors: Co(2+), Zn(2+), NAD(+)
  Location: Cytoplasm
  Function: Catalyzes the conversion of 3-deoxy-D-arabino-heptulosonate 7-phosphate (DAHP) to dehydroquinate (DHQ).
  Evidence for the pathway: by sequence model
Step 3 of 7: 3-dehydroquinate dehydratase, gene aroD (ECH74115_2409), UniProt B5YPY0, EC 4.2.1.10
  3-dehydroquinate = 3-dehydroshikimate + H2O [RHEA:21096]
  Evidence for the pathway: by sequence model
Step 4 of 7: Shikimate dehydrogenase (NADP(+)), gene aroE (ECH74115_4604), UniProt B5YT01, EC 1.1.1.25
  shikimate + NADP(+) = 3-dehydroshikimate + NADPH + H(+) [RHEA:17737]
  Function: Involved in the biosynthesis of the chorismate, which leads to the biosynthesis of aromatic amino acids. Catalyzes the reversible NADPH linked reduction of 3-dehydroshikimate (DHSA) to yield shikimate (SA).
  Evidence for the pathway: by sequence model
Step 4 of 7: Quinate/shikimate dehydrogenase, gene ydiB (ECH74115_2408), UniProt B5YPX9, EC 1.1.1.282
  L-quinate + NAD(+) = 3-dehydroquinate + NADH + H(+) [RHEA:22364]
  L-quinate + NADP(+) = 3-dehydroquinate + NADPH + H(+) [RHEA:18425]
  shikimate + NADP(+) = 3-dehydroshikimate + NADPH + H(+) [RHEA:17737]
  shikimate + NAD(+) = 3-dehydroshikimate + NADH + H(+) [RHEA:17741]
  Function: The actual biological function of YdiB remains unclear, nor is it known whether 3-dehydroshikimate or quinate represents the natural substrate. Catalyzes the reversible NAD-dependent reduction of both 3-dehydroshikimate (DHSA) and 3-dehydroquinate to yield shikimate (SA) and quinate, respectively. It can use both NAD or NADP for catalysis, however it has higher catalytic efficiency with NAD.
  Evidence for the pathway: by sequence model
Step 5 of 7: Shikimate kinase 2, gene aroL (ECH74115_0462), UniProt B5Z2U0, EC 2.7.1.71
  shikimate + ATP = 3-phosphoshikimate + ADP + H(+) [RHEA:13121]
  Cofactors: Mg(2+)
  Location: Cytoplasm
  Evidence for the pathway: by sequence model
Step 6 of 7: 3-phosphoshikimate 1-carboxyvinyltransferase, gene aroA (ECH74115_1069), UniProt B5YT42, EC 2.5.1.19
  3-phosphoshikimate + phosphoenolpyruvate => 5-O-(1-carboxyvinyl)-3-phosphoshikimate + phosphate [RHEA:21256]
  Location: Cytoplasm
  Evidence for the pathway: by sequence model
Step 7 of 7: Chorismate synthase, gene aroC (ECH74115_3470), UniProt B5YXX0, EC 4.2.3.5
  5-O-(1-carboxyvinyl)-3-phosphoshikimate = chorismate + phosphate [RHEA:21020]
  Cofactors: FMNH2
  Evidence for the pathway: by sequence model

Pathway: chorismate biosynthesis (metabolic intermediate biosynthesis) in Escherichia coli O157:H7 (strain EC4115 / EHEC).
